Type: protein
Organism: Homo sapiens

Curated causal relations that act on it:
DNA_damage (stimulus) up-regulates [this protein] (indirect).
  Evidence (PMID 10542278; in vitro): HMLH1 and hPMS2 function in postreplicative mismatch repair in the form of a heterodimer referred to as hMutLα. Tumors or cell lines lacking this factor display mutator phenotypes and microsatellite instability, and mutations in the hMLH1 andhPMS2 genes predispose to hereditary non-polyposis colon cancer. Recombinant hMutLα and hMutLβ, expressed in the baculovirus system, were tested for their activity in an in vitro mismatch repair assay.

Regulated entity: SLX4
Identifier: Q8IY92
Protein name: Structure-specific endonuclease subunit SLX4